# nicotinate-nucleotide adenylyltransferase
EC 2.7.7.18
Class: Transferases > Transferring phosphorus-containing groups > Nucleotidyltransferases
Systematic name: ATP:beta-nicotinate-D-ribonucleotide adenylyltransferase
Also called: deamido-NAD+ pyrophosphorylase; nicotinate mononucleotide adenylyltransferase; deamidonicotinamide adenine dinucleotide pyrophosphorylase; NaMN-ATase; nicotinic acid mononucleotide adenylyltransferase

Reaction
- ATP + beta-nicotinate D-ribonucleotide = diphosphate + deamido-NAD+

Reactions in KEGG
- ATP + Nicotinate D-ribonucleotide <=> Diphosphate + Deamino-NAD+ (R03005)
- ATP + Nicotinamide D-ribonucleotide <=> Diphosphate + NAD+ (R00137)

Substrates
- ATP; beta-nicotinate D-ribonucleotide

Products
- diphosphate; deamido-NAD+

Pathways
- Nicotinate and nicotinamide metabolism (map00760)
- Metabolic pathways (map01100)

Orthologs
- nicotinate-nucleotide adenylyltransferase (nadD, K00969): E. coli nadD
- nicotinamide mononucleotide adenylyltransferase (NMNAT, K06210): human NMNAT2, NMNAT3, NMNAT1; budding yeast NMA2, NMA1; Arabidopsis NMNAT

History
- EC 2.7.7.18 created 1965

References
- IMSANDE J. Pathway of diphosphopyridine nucleotide biosynthesis in Escherichia coli. J Biol Chem 236:1494-7 (1961) PMID:13717628
